MNXR203802: reaction in the MetaNetX namespace

Reaction: L-tyrosyl-[protein] + UTP = diphosphate + O-(5'-uridylyl)-L-tyrosyl-[protein]
Not balanced or not checked.
Compounds:
- L-tyrosyl-[protein] (MNXM1089928; rheaG:10136)
- UTP (MNXM1101474; chebi:46398), C9H11N2O15P3, charge -4, SMILES O=C1C=CN([C@@H]2O[C@H](COP(=O)([O-])OP(=O)([O-])OP(=O)([O-])[O-])[C@@H](O)[C@H]2O)C(=O)N1
- diphosphate (MNXM11; chebi:33019), HO7P2, charge -3, SMILES [H]OP(=O)([O-])OP(=O)([O-])[O-]
- O-(5'-uridylyl)-L-tyrosyl-[protein] (MNXM1563541; rheaG:20238)

The same reaction in each source database:
- Rhea 83887: L-tyrosyl-[protein] + UTP = O-(5'-uridylyl)-L-tyrosyl-[protein] + diphosphate
